Phr - Methanobacteriales
Methanobacteriales, RegPrecise 3

Biological process: Heat shock response
Regulator family: ArsR
Regulator type: Transcription factor
Regulation mode: repressor
Genomes: Methanothermobacter thermautotrophicus str. Delta H (4 genes); Methanosphaera stadtmanae DSM 3091 (4 genes); Methanobrevibacter smithii ATCC 35061 (4 genes); Methanobrevibacter smithii DSM 2375 (4 genes); Methanobrevibacter ruminantium M1 (3 genes)
Most common sites: TTATATAACTTTTTGTTACTATA, TATAGTAACAAAAAGTTATATAA, TTATATAACCTTTTGTAAGTATA, TATACTTACAAAAGGTTATATAA, TTTAGTAACAAAATGTTATATAT, TTTAATAACTTTTAGTTACAAAA

Regulated gene orthologs, most conserved first:
- grpE (Heat shock protein GrpE): 5 of 5 genomes (MTH1289, Msp_1518, Msm_1108, METSMIALI_01035, mru_2038)
- dnaK (Chaperone protein DnaK): 5 of 5 genomes (MTH1290, Msp_1517, Msm_1109, METSMIALI_01036, mru_2039)
- phr (Heat shock response regulator Phr, ArsR family): 5 of 5 genomes (MTH1288, Msp_1519, Msm_1107, METSMIALI_01034, mru_2037)
- dnaJ (Chaperone protein DnaJ): 4 of 5 genomes (MTH1291, Msp_1516, Msm_1110, METSMIALI_01037)
